Possible Homo sapiens genes, matched automatically to the figure's text: NMNAT1, NAPRT, PNP, NMNAT2, NRK, NMNAT3, CD38, SARM1, G6PD, GAPDH, IDH2, HADH

Caption: NAD+biosynthesis and major cellular functions. Cellular NAD+ levels are maintained by biosynthesis from dietary precursors: amino acid tryptophan (Trp) and vitamin B3, which comprises nicotinic acid (NA), nicotinamide (NAM), and nicotinamide riboside (NR). Trp is converted to quinolinic acid (QA) in the kynurenine pathway and further by quinolinate phosphoribosyltransferase (QAPRT) into nicotinamide mononucleotide (NAMN). NAMN is also produced from NA in the Preiss–Handler pathway by nicotinic acid phosphoribosyltransferase (NAPRT). Both pathways are completed by the transformation of NAMN into nicotinic acid adenine dinucleotide (NAAD) by nicotinamide mononucleotide adenylyltransferases (NMNAT1, NMNAT2, and NMNAT3) and further into NAD+ by NAD+ synthetase (NADS). The salvage pathway recycles NAM produced by NAD+-consuming enzymes: sirtuins (SIRTs), ADP-ribosyltransferases (ARTDs), as well NAD+ glycohydrolases and cyclic ADP-ribose synthases. NAM is transformed by nicotinamide phosphoribosyltransferase (NAMPT) into nicotinamide mononucleotide (NMN), which is then turned into NAD+via NMNATs. This pathway can be also fueled by NR, derived from diet or from dephosphorylation of nicotinamide mononucleotide (NMN). NAD+ levels are balanced by subcellular compartmentalization of NAD+synthesis and consumption. In the cytoplasm and mitochondria, NAD+ is utilized via multiple pathways in bioenergetics, maintenance of redox homeostasis, or cell signaling. Whereas the nuclear NAD+ pool contributes in addition to maintenance of genomic homeostasis mainly via the NAD+-dependent ARTDs and SIRTs (see text for details).
Paper: Fueling genome maintenance: On the versatile roles of NAD+ in preserving DNA integrity. Joanna A. Ruszkiewicz, et al. J Biol Chem. 2022 Jun;298(6):102037. PMC9194868, F2
Pathway figure: Fueling genome maintenance: On the versatile roles of NAD+ in preserving DNA integrity
